CD40/CD40L signaling
Source: NCI Pathway Interaction Database, through Pathway Commons. Organism: Homo sapiens.
These relations were computed from reaction records, so a cited paper may support only one of the underlying steps.

Binary relations derived from the pathway's reactions:
Ceramide affects MAPK10, MAPK9 [PMID 8878481, 9362518, 10318845, 10748139, 11279271, 11389443 and 19 more]; MAPK8 [PMID 8702918, 8878481, 9362518, 10318845, 10748139, 10962008 and 21 more].
GTP affects MAP2K4 [PMID 7600582, 7992057, 8910292, 9305638, 9889102, 10385525 and 10 more]; MAPK10 [PMID 8878481, 9362518, 10318845, 10748139, 11279271, 11389443 and 19 more]; MAPK11 [PMID 7592586, 8636072, 8798750, 9169478, 9362518, 10066828 and 13 more]; MAPK14 [PMID 7592586, 7693711, 7839144, 7914033, 7997261, 8622669 and 35 more]; MAPK8 [PMID 7600581, 7600582, 7652575, 8805275, 8878481, 8910292 and 43 more]; MAPK9 [PMID 8878481, 9362518, 10318845, 10748139, 11279271, 11389443 and 20 more].
zinc(2+) affects CD40, CD40LG, TRAF2 [PMID 10748139].
BIRC2 changes the state of MAP3K14 [PMID 8548810, 10797013, 18997792, 18997794]; TRAF3 [PMID 10748139, 11304555, 18635759, 18997792, 18997794].
BIRC3 changes the state of MAP3K14 [PMID 8548810, 9020361, 10797013, 18997792, 18997794]; TRAF3 [PMID 10748139, 11304555, 18635759, 18997792, 18997794].
Each of C4BPA, TDP2, TRAF1 changes the state of NFKB1, RELA [PMID 10318845, 10764746, 12818164, 12958312, 16260598, 16622006].
Each of CD40, CD40LG changes the state of NFKB1, RELA [PMID 10318845, 10764746, 12818164, 12958312, 16260598, 16622006]; TRAF3 [PMID 8548810, 10748139, 10797013, 11304555, 18635759, 18997792 and 1 more].
JAK3 changes the state of STAT5A [PMID 7479881, 7489741, 7543676, 7568001, 7719937, 7719938 and 156 more].
MAP2K4 changes the state of MAPK10 [PMID 8878481, 9162092, 9362518, 10318845, 10748139, 11062067 and 69 more]; MAPK8 [PMID 7600581, 7600582, 7652575, 7839144, 7992057, 8137421 and 302 more]; MAPK9 [PMID 7600581, 7600582, 7992057, 8878481, 9162092, 9305638 and 123 more].
MAP3K1 changes the state of MAP2K4 [PMID 7600582, 7855889, 7992057, 7997270, 8631303, 8910292 and 21 more].
MAPK10 changes the state of JUN [PMID 7600582, 7992057, 9184210, 9305638, 9315636, 9407028 and 28 more].
MAPK14 changes the state of JUN [PMID 7600582, 7992057, 9184210, 9305638, 9315636, 9407028 and 11 more].
MAPK8 changes the state of JUN [PMID 1496019, 1922387, 7600582, 7652575, 7737130, 7744008 and 198 more].
MAPK9 changes the state of JUN [PMID 1496019, 1922387, 7486667, 7600582, 7737130, 7744008 and 178 more].
PIK3CA changes the state of AKT1 [PMID 1374684, 1381348, 1652056, 2466336, 2833705, 7543144 and 701 more].
Each of PIK3CB, PIK3CG, PIK3R6 changes the state of AKT1 [PMID 1374684, 1381348, 1652056, 2466336, 2833705, 7543144 and 185 more].
PIK3R1 changes the state of AKT1 [PMID 1372019, 1374684, 1381348, 1652056, 2466336, 2833705 and 1447 more].
TRAF2 changes the state of MAP3K14 [PMID 8548810, 9020361, 10797013, 18997792, 18997794]; MAPK8 [PMID 8878481, 9362518, 10318845, 10748139, 11279271, 11389443 and 20 more]; NFKB1, RELA [PMID 10318845, 10356400, 10764746, 11684013, 12818164, 12958312 and 2 more]; TRAF3 [PMID 10748139, 11304555, 18635759, 18997792, 18997794].
TRAF3 changes the state of MAP3K14 [PMID 8548810, 10797013, 18997792, 18997794].
TRAF6 changes the state of AKT1 [PMID 1374684, 1381348, 2466336, 2833705, 7543144, 7624799 and 117 more]; NFKB1, RELA [PMID 9252186, 10318845, 10764746, 12818164, 12958312, 16260598 and 1 more].
Each of C4BPA, TDP2, TRAF1 controls phosphorylation of NFKBIA [PMID 10318845, 10764746, 12818164, 12958312, 16260598, 16622006].
Each of CBLB, PIK3CG, PIK3R6 controls phosphorylation of AKT1 [PMID 11406619, 16260598].
Each of CD40, CD40LG controls phosphorylation of AKT1 [PMID 11406619, 16260598]; MAP2K4 [PMID 7600582, 7992057, 8910292, 9305638, 9889102, 10385525 and 7 more]; MAPK10, MAPK8, MAPK9 [PMID 8878481, 9362518, 10318845, 10748139, 11279271, 11389443 and 20 more]; MAPK11, MAPK14 [PMID 7592586, 8636072, 8798750, 9169478, 9362518, 10066828 and 12 more]; NFKBIA [PMID 10318845, 10764746, 12818164, 12958312, 16260598, 16622006]; STAT5A [PMID 10395671].
JAK3 controls phosphorylation of MAPK11 [PMID 7592586, 8636072, 8798750, 9169478, 9362518, 10066828 and 12 more]; MAPK14 [PMID 7592586, 7693711, 7839144, 7914033, 7997261, 8622669 and 34 more]; STAT5A [PMID 7479881, 7543676, 7568001, 7719937, 7719938, 7777534 and 146 more].
MAP2K4 controls phosphorylation of MAPK10 [PMID 8878481, 9162092, 9362518, 10318845, 10748139, 11062067 and 68 more]; MAPK8 [PMID 7600581, 7600582, 7652575, 7839144, 7992057, 8137421 and 301 more]; MAPK9 [PMID 7600581, 7600582, 7992057, 8878481, 9162092, 9305638 and 122 more].
MAP3K1 controls phosphorylation of MAP2K4 [PMID 7600582, 7855889, 7992057, 7997270, 8631303, 8910292 and 21 more]; MAPK11 [PMID 7592586, 8636072, 8798750, 9169478, 9362518, 10066828 and 12 more]; MAPK14 [PMID 7592586, 7693711, 7839144, 7914033, 7997261, 8622669 and 34 more].
MAPK10 controls phosphorylation of JUN [PMID 7600582, 7992057, 9184210, 9305638, 9315636, 9407028 and 28 more].
MAPK14 controls phosphorylation of JUN [PMID 7600582, 7992057, 9184210, 9305638, 9315636, 9407028 and 11 more].
MAPK8 controls phosphorylation of JUN [PMID 1496019, 1922387, 7600582, 7652575, 7737130, 7744008 and 188 more].
MAPK9 controls phosphorylation of JUN [PMID 1496019, 1922387, 7486667, 7600582, 7737130, 7744008 and 178 more].
PIK3CA controls phosphorylation of AKT1 [PMID 8524413, 8617294, 8978681, 9065430, 9108028, 9109420 and 540 more].
PIK3CB controls phosphorylation of AKT1 [PMID 8524413, 8617294, 8978681, 9065430, 9108028, 9109420 and 14 more].
PIK3R1 controls phosphorylation of AKT1 [PMID 8524413, 8617294, 8978681, 9065430, 9108028, 9109420 and 1285 more].
TRAF2 controls phosphorylation of MAP2K4 [PMID 7600582, 7992057, 8910292, 9305638, 9889102, 10385525 and 7 more]; MAPK10, MAPK8, MAPK9 [PMID 8878481, 9362518, 10318845, 10748139, 11279271, 11389443 and 19 more]; MAPK11, MAPK14 [PMID 7592586, 8636072, 8798750, 9169478, 9362518, 10066828 and 12 more]; NFKBIA [PMID 10318845, 10764746, 12818164, 12958312, 16260598, 16622006].
TRAF3 controls phosphorylation of MAPK10, MAPK8, MAPK9 [PMID 14981114].
TRAF6 controls phosphorylation of AKT1 [PMID 11406619, 16260598]; MAPK10, MAPK9 [PMID 8878481, 9362518, 10318845, 10748139, 11279271, 11389443 and 19 more]; MAPK11, MAPK14 [PMID 7592586, 8636072, 8798750, 9169478, 9362518, 10066828 and 12 more]; MAPK8 [PMID 8878481, 9362518, 9520479, 10318845, 10748139, 10882729 and 26 more]; NFKBIA [PMID 9252186, 10318845, 10764746, 12818164, 12958312, 16260598 and 1 more].
Each of CBLB, CD40, CD40LG, PIK3CG, PIK3R6, TRAF6 controls transport of AKT1 [PMID 11406619, 16260598].
PIK3CA controls transport of AKT1 [PMID 8524413, 8617294, 8978681, 9065430, 9108028, 9109420 and 15 more].
Each of PIK3CB, PIK3R1 controls transport of AKT1 [PMID 8524413, 8617294, 8978681, 9065430, 9108028, 9109420 and 14 more].
NFKB1 controls expression of BCL2L1 [PMID 12354380, 12818164, 17912235]; MYC, TNFAIP3 [PMID 12354380, 12818164].
RELA controls expression of BCL2L1 [PMID 12354380, 12818164, 21737676]; MYC [PMID 12354380, 12818164]; TNFAIP3 [PMID 12354380, 12818164, 35724838].
Found in complexes with one another: CBLB, CD40, CD40LG, PIK3CA, TRAF6.
Found in complexes with one another: BIRC2, BIRC3, CD40, CD40LG, TRAF2, TRAF3 [PMID 8943045, 14743216, 15861135, 20005846].
Found in complexes with one another: CBLB, CD40, CD40LG, PIK3CB, TRAF6.
Found in complexes with one another: CBLB, CD40, CD40LG, PIK3CG, TRAF6.
Found in complexes with one another: CBLB, CD40, CD40LG, PIK3R1, TRAF6.
Found in complexes with one another: CBLB, CD40, CD40LG, PIK3R6, TRAF6.
Found in complexes with one another: CD40, CD40LG, MAP3K1, TRAF2.
Found in complexes with one another: CD40, CD40LG, TRAF1, TRAF2.
Found in complexes with one another: CD40, CD40LG, JAK3 [PMID 15561601].
Found in complexes with one another: CD40, CD40LG, TDP2.
Found in complexes with one another: C4BPA, CD40.
Found in complexes with one another: CBLB, TRAF2.
Found in complexes with one another: NFKB1, NFKBIA, RELA [PMID 9135156, 9556555, 9738011, 9751059, 11973130, 12620219 and 6 more].

Genes (34): AKT1, BCL2L1, BIRC2, BIRC3, C4BPA, CBLB, CD40, CD40LG, JAK3, JUN, MAP2K4, MAP3K1, MAP3K14, MAPK10, MAPK11, MAPK14, MAPK8, MAPK9, MYC, NFKB1, NFKBIA, PIK3CA, PIK3CB, PIK3CG, PIK3R1, PIK3R6, RELA, STAT5A, TDP2, TNFAIP3, TRAF1, TRAF2, TRAF3, TRAF6
Small molecules (3): Ceramide; GTP; zinc(2+)